Biosynthesis of A-74528 in Streptomyces sp. SANK 61196

Organism: Streptomyces sp. SANK 61196 (NCBI taxon 764784)
Biosynthetic class: PKS
Locus: GU937384.1
Annotation: completeness unknown, quality questionable.

Compounds
A-74528: C30H24O11, 560.1319 Da; SMILES C[C@H]1[C@H](O)[C@H]2CC(O)=C3C(=O)C4=C(O)C=C(O)C=C4[C@H]4C(=O)C5=C([C@@H]2[C@@]34CC2=CC(O)=CC(=O)O2)C1=C(O)C=C5O; bioactivity: antiviral; database ids npatlas:NPA019443, pubchem:16037488

Genes, in cluster order
san1 (ADG86308.1; 564 aa, - strand): acyl-CoA decarboxylase. predicted role: biosynthetic, additional
san2 (ADG86309.1; 342 aa, + strand): acyl-ACP-thioesterase. predicted role: biosynthetic, additional; domain order PKS_AT
san3 (ADG86310.1; 932 aa, - strand): quinone-forming monooxygenase
sanC (ADG86311.1; 246 aa, + strand): 3-ketoacyl ACP-reductase. predicted role: biosynthetic, additional; domain order PKS_KR
sanT (ADG86312.1; 511 aa, + strand): peptide transporter. predicted role: transport
sanD (ADG86313.1; 106 aa, + strand): polyketide cyclase. predicted role: biosynthetic, additional
sanE (ADG86314.1; 141 aa, + strand): polyketide cyclase. predicted role: biosynthetic, additional; domains MannoseP_isomer
sanF (ADG86315.1; 421 aa, + strand): ketosynthase. predicted role: biosynthetic; domain order PKS_KS(Iterative-KS)
sanG (ADG86316.1; 423 aa, + strand): chain length factor. predicted role: biosynthetic; domain order PKS_KS(Modular-KS)
sanH (ADG86317.1; 85 aa, + strand): acyl carrier protein. predicted role: biosynthetic, additional; domain order PP-binding
sanI (ADG86318.1; 151 aa, + strand): polyketide cyclase/aromatase. predicted role: biosynthetic, additional; domain order Polyketide_cyc2
sanJ (ADG86319.1; 114 aa, + strand): monooxygenase
sanK (ADG86320.1; 144 aa, + strand): monooxygenase
sanL (ADG86321.1; 246 aa, - strand): monooxygenase
sanM (ADG86322.1; 148 aa, - strand): hydroxylase
sanM1 (ADG86323.1; 155 aa, + strand): hydroxylase
sanN (ADG86324.1; 350 aa, + strand): O-methyltransferase. predicted role: biosynthetic, additional
sanO (ADG86325.1; 249 aa, + strand): ketoreductase. predicted role: biosynthetic, additional; domain order PKS_KR
sanP (ADG86326.1; 106 aa, + strand): monooxygenase
sanQ (ADG86327.1; 105 aa, + strand): monooxygenase
sanS (ADG86328.1; 335 aa, - strand): 3-ketoacyl ACP-synthase. predicted role: biosynthetic, additional; domains fabH
sanT1 (ADG86329.1; 338 aa, - strand): transporter
sanX (ADG86330.1; 101 aa, + strand): hypothetical protein
sanR (ADG86331.1; 143 aa, - strand): regulator. predicted role: regulatory
sanU (ADG86332.1; 146 aa, + strand): hypothetical protein
sanV (ADG86333.1; 634 aa, + strand): asparagine synthetase. predicted role: biosynthetic, additional; domains GATase_7, Asn_synthase
sanR1 (ADG86334.1; 610 aa, - strand): regulator. predicted role: regulatory
sanT2 (ADG86335.1; 510 aa, + strand): transporter. predicted role: transport
sanW (ADG86336.1; 159 aa, + strand): phosphopantetheinyl transferase. domain order ACPS

References: PMID 20550125